Curated chemical-gene interactions, Comparative Toxicogenomics Database
Organism: Ctenopharyngodon idella

The compound results in increased expression of mRNA:
- BAX, BCL2B, CASP3A, CASP8, CASP9, CYCS, PAK2A, PIK3C3, PTENB, TNFRSFA (PMID 34856373)
- CXCL8A, HAMP, IFNG1, IKBKB, IL1B, LCN15, NFKBIAA, RIPK1L, TNFA, TNFB (PMID 37196524)
- PAK1 (PMID 35143987)

The compound results in increased expression of protein:
- BAX, BCL2B, CASP3A, CASP8, CASP9, PTEN, TNFRSFA (PMID 34856373)
- CHUK, MLKL, RIPK1, RIPK3 (PMID 37196524)
- H2AX, TP53 (PMID 35143987)

The compound results in decreased expression of mRNA:
- CCNDBP1, CCNE1, CDK2, CDK4, SCAPER (PMID 35143987)
- BCL2B, C3A.1, CASP8 (PMID 37196524)

The compound results in decreased expression of protein:
- CAT, CCNE1, CDK4 (PMID 35143987)
- BCL2 (PMID 37196524)

The compound results in increased secretion of protein:
- CXCL8, IL1B, TNF (PMID 37196524)

The compound results in increased cleavage of protein:
- CASP3, CASP9 (PMID 37196524)

Interactions in context:
- albicanol inhibits the reaction [the compound results in increased expression of and results in decreased phosphorylation of AKT1 protein] (PMID 34856373)
- the compound results in increased expression of and results in decreased phosphorylation of AKT1 protein (PMID 34856373)
- albicanol inhibits the reaction [the compound results in increased expression of BAX mRNA] (PMID 34856373, 37196524)
- albicanol inhibits the reaction [the compound results in increased expression of BAX protein] (PMID 34856373, 37196524)
- albicanol inhibits the reaction [the compound results in decreased expression of BCL2 protein] (PMID 37196524)
- albicanol inhibits the reaction [the compound results in decreased expression of BCL2B mRNA] (PMID 37196524)
- albicanol inhibits the reaction [the compound results in increased expression of BCL2B mRNA] (PMID 34856373)
- albicanol inhibits the reaction [the compound results in increased expression of BCL2B protein] (PMID 34856373)
- albicanol inhibits the reaction [the compound results in decreased expression of C3A.1 mRNA] (PMID 37196524)
- albicanol inhibits the reaction [the compound results in increased cleavage of CASP3 protein] (PMID 37196524)
- albicanol inhibits the reaction [the compound results in increased expression of CASP3A mRNA] (PMID 34856373, 37196524)
- albicanol inhibits the reaction [the compound results in increased expression of CASP3A protein] (PMID 34856373)
- albicanol inhibits the reaction [the compound results in decreased expression of CASP8 mRNA] (PMID 37196524)
- albicanol inhibits the reaction [the compound results in increased expression of CASP8 mRNA] (PMID 34856373)
- albicanol inhibits the reaction [the compound results in increased expression of CASP8 protein] (PMID 34856373)
- albicanol inhibits the reaction [the compound results in increased cleavage of CASP9 protein] (PMID 37196524)
- albicanol inhibits the reaction [the compound results in increased expression of CASP9 mRNA] (PMID 34856373, 37196524)
- albicanol inhibits the reaction [the compound results in increased expression of CASP9 protein] (PMID 34856373)
- albicanol inhibits the reaction [the compound results in decreased expression of CAT protein] (PMID 35143987)
- albicanol inhibits the reaction [the compound results in decreased expression of CCNDBP1 mRNA] (PMID 35143987)
- albicanol inhibits the reaction [the compound results in decreased expression of CCNE1 mRNA] (PMID 35143987)
- albicanol inhibits the reaction [the compound results in decreased expression of CCNE1 protein] (PMID 35143987)
- albicanol inhibits the reaction [the compound results in decreased expression of CDK2 mRNA] (PMID 35143987)
- albicanol inhibits the reaction [the compound results in decreased expression of CDK4 mRNA] (PMID 35143987)
- albicanol inhibits the reaction [the compound results in decreased expression of CDK4 protein] (PMID 35143987)
- albicanol inhibits the reaction [the compound results in increased expression of CHUK protein] (PMID 37196524)
- albicanol inhibits the reaction [the compound results in increased secretion of CXCL8 protein] (PMID 37196524)
- albicanol inhibits the reaction [the compound results in increased expression of CXCL8A mRNA] (PMID 37196524)
- albicanol inhibits the reaction [the compound results in increased expression of CYCS mRNA] (PMID 34856373)
- albicanol inhibits the reaction [the compound results in increased expression of H2AX protein] (PMID 35143987)
- albicanol inhibits the reaction [the compound results in increased expression of HAMP mRNA] (PMID 37196524)
- albicanol inhibits the reaction [the compound results in increased expression of IFNG1 mRNA] (PMID 37196524)
- albicanol inhibits the reaction [the compound results in increased expression of IKBKB mRNA] (PMID 37196524)
- albicanol inhibits the reaction [the compound results in increased expression of IL1B mRNA] (PMID 37196524)
- albicanol inhibits the reaction [the compound results in increased secretion of IL1B protein] (PMID 37196524)
- albicanol inhibits the reaction [the compound results in increased expression of LCN15 mRNA] (PMID 37196524)
- albicanol inhibits the reaction [the compound results in increased expression of MLKL protein] (PMID 37196524)
- albicanol inhibits the reaction [the compound results in increased expression of NFKBIAA mRNA] (PMID 37196524)
- albicanol inhibits the reaction [the compound results in increased expression of PAK1 mRNA] (PMID 35143987)
- albicanol inhibits the reaction [the compound results in increased expression of PAK2A mRNA] (PMID 34856373)
- albicanol inhibits the reaction [the compound results in increased expression of PIK3C3 mRNA] (PMID 34856373)
- albicanol inhibits the reaction [the compound results in increased expression of PTEN protein] (PMID 34856373)
- albicanol inhibits the reaction [the compound results in increased expression of PTENB mRNA] (PMID 34856373)
- albicanol inhibits the reaction [the compound results in increased expression of RIPK1 protein] (PMID 37196524)
- albicanol inhibits the reaction [the compound results in increased expression of RIPK1L mRNA] (PMID 37196524)
- albicanol inhibits the reaction [the compound results in increased expression of RIPK3 protein] (PMID 37196524)
- albicanol inhibits the reaction [the compound results in decreased expression of SCAPER mRNA] (PMID 35143987)
- albicanol inhibits the reaction [the compound results in increased secretion of TNF protein] (PMID 37196524)
- albicanol inhibits the reaction [the compound results in increased expression of TNFA mRNA] (PMID 37196524)
- albicanol inhibits the reaction [the compound results in increased expression of TNFB mRNA] (PMID 37196524)
- albicanol inhibits the reaction [the compound results in increased expression of TNFRSFA mRNA] (PMID 34856373, 37196524)
- albicanol inhibits the reaction [the compound results in increased expression of TNFRSFA protein] (PMID 34856373)
- albicanol inhibits the reaction [the compound results in increased expression of TP53 protein] (PMID 35143987)

Effects on cell and tissue processes:
- albicanol inhibits the reaction [the compound results in increased apoptotic process], in Hepatocytes, Cell Line (PMID 34856373)
- the compound results in increased apoptotic process, in Hepatocytes, Cell Line (PMID 34856373, 37196524)
- albicanol inhibits the reaction [[the compound affects cellular calcium ion homeostasis] which results in increased abundance of Calcium], in Hepatocytes, Cell Line (PMID 37196524)
- the compound affects cellular calcium ion homeostasis, in Hepatocytes, Cell Line (PMID 37196524)
- [the compound affects cellular calcium ion homeostasis] which results in increased abundance of Calcium, in Hepatocytes, Cell Line (PMID 37196524)
- albicanol inhibits the reaction [the compound results in decreased cellular metabolic process], in Hepatocytes, Cell Line (PMID 34856373)
- the compound results in decreased cellular metabolic process, in Hepatocytes, Cell Line (PMID 34856373)
- albicanol inhibits the reaction [[the compound results in increased detection of oxidative stress] which results in increased abundance of Malondialdehyde], in Hepatocytes, Cell Line (PMID 35143987)
- the compound results in increased detection of oxidative stress, in Hepatocytes, Cell Line (PMID 35143987)
- [the compound results in increased detection of oxidative stress] which results in increased abundance of Malondialdehyde, in Hepatocytes, Cell Line (PMID 35143987)
- albicanol inhibits the reaction [the compound results in increased DNA catabolic process, endonucleolytic], in Hepatocytes, Cell Line (PMID 35143987)
- albicanol inhibits the reaction [[the compound results in increased DNA catabolic process, endonucleolytic] which results in increased abundance of 8-Hydroxy-2'-Deoxyguanosine], in Hepatocytes, Cell Line (PMID 35143987)
- the compound results in increased DNA catabolic process, endonucleolytic, in Hepatocytes, Cell Line (PMID 35143987)
- [the compound results in increased DNA catabolic process, endonucleolytic] which results in increased abundance of 8-Hydroxy-2'-Deoxyguanosine, in Hepatocytes, Cell Line (PMID 35143987)
- albicanol inhibits the reaction [[the compound affects mitotic cell cycle process] which results in decreased mitotic G2 phase], in Hepatocytes, Cell Line (PMID 35143987)
- albicanol inhibits the reaction [[the compound affects mitotic cell cycle process] which results in increased mitotic G1 phase], in Hepatocytes, Cell Line (PMID 35143987)
- albicanol promotes the reaction [[the compound affects mitotic cell cycle process] which results in decreased mitotic S phase], in Hepatocytes, Cell Line (PMID 35143987)
- the compound affects mitotic cell cycle process, in Hepatocytes, Cell Line (PMID 35143987)
- [the compound affects mitotic cell cycle process] which results in decreased mitotic G2 phase, in Hepatocytes, Cell Line (PMID 35143987)
- [the compound affects mitotic cell cycle process] which results in decreased mitotic S phase, in Hepatocytes, Cell Line (PMID 35143987)
- [the compound affects mitotic cell cycle process] which results in increased mitotic G1 phase, in Hepatocytes, Cell Line (PMID 35143987)
- albicanol inhibits the reaction [the compound results in increased necrotic cell death], in Hepatocytes, Cell Line (PMID 37196524)
- the compound results in increased necrotic cell death, in Hepatocytes, Cell Line (PMID 37196524)
- the compound affects reactive oxygen species metabolic process, in Hepatocytes, Cell Line (PMID 34856373)
- [the compound affects reactive oxygen species metabolic process] which results in increased abundance of Reactive Oxygen Species, in Hepatocytes, Cell Line (PMID 34856373)
- albicanol inhibits the reaction [the compound affects regulation of mitochondrial membrane potential], in Hepatocytes, Cell Line, Mitochondria (PMID 37196524)
- the compound affects regulation of mitochondrial membrane potential, in Hepatocytes, Cell Line, Mitochondria (PMID 37196524)

Compound: profenofos (MeSH C024273)
